isoprene synthase
KEGG ortholog K12742
Symbol: ispS
EC: 4.2.3.27

[Reactions catalysed]
* Dimethylallyl diphosphate <=> Isoprene + Diphosphate (R08199)

[Pathways]
* Terpenoid backbone biosynthesis (map00900)
* Biosynthesis of secondary metabolites (map01110)

[Functional classification]
* Enzymes > 4. Lyases > 4.2  Carbon-oxygen lyases > 4.2.3  Acting on phosphates > 4.2.3.27  isoprene synthase

[Cross-references]
* GO: 0034009

[References]
* Miller B et al. First isolation of an isoprene synthase gene from poplar and successful expression of the gene in Escherichia coli. Planta 213:483-7 (2001) PMID:11506373 [Populus tremula x Populus alba]
